EC 2.3.1.73: diacylglycerol-sterol O-acyltransferase (BRENDA)
Reaction: a 1,2-diacyl-sn-glycerol + sterol = a 1-acyl-sn-glycerol + sterol ester
Class: Transferases > Acyltransferases > Transferring groups other than aminoacyl groups
Synonyms: 1,2-diacyl-sn-glycerol:sterol acyl transferase
KEGG pathways: Steroid biosynthesis

Protein in Spinacia oleracea: studied in [Garcia 1981, Garcia 1978]
Substrates and products in Spinacia oleracea: 1,2-diacyl-sn-glycerol + sterol -> monoacylglycerol + sterol ester [Garcia 1981, Garcia 1978]; campesterol + 1,2-diacyl-sn-glycerol -> monoacylglycerol + campesterol-3-O-acyl ester [Garcia 1981]; cholesterol + 1,2-diacyl-sn-glycerol -> monoacylglycerol + cholesterol-3-O-acyl ester [Garcia 1981]; diacylglycerol + 1,2-diacyl-sn-glycerol -> monoacylglycerol + triacyl-sn-glycerol [Garcia 1981]; testing of diacylglycerols with only one type of fatty acid, preference for fatty acid transfer [Garcia 1981]; monoacylglycerol and triacylglycerol are not suitable substrates [Garcia 1981]; sitosterol + 1,2-diacyl-sn-glycerol -> monoacylglycerol + sitosterol-3-O-acyl ester [Garcia 1981]; dipalmitoylglycerol + sterol -> monopalmitoylglycerol + steryl palmitate [Garcia 1978]; all reactions observed in a mixed micelle system are transacetylation reactions involving various acceptors, examination of pathways of metabolism of diacylglycerol [Garcia 1978]
Activators (+) in Spinacia oleracea: phosphatidylcholine (indispensable for activity) [Garcia 1981]; bovine serum albumin (stimulates) [Garcia 1978]; it is possible that Triton X-100 inhibits diacylglycerol degradation and that bovine serum albumin prevents this enzymic inhibition by binding the nonmicellar Triton X-100 [Garcia 1978]
Inhibitors (-) in Spinacia oleracea: Digitonin (effective inhibitor) [Garcia 1981]; ethanol (at 4% inhibits) [Garcia 1978]
Specific activity in Spinacia oleracea: 0.0002 µmol/min/mg (leaf homogenate) [Garcia 1981]; 0.0014 µmol/min/mg (20000 * g pellet from differential centrifugation of the leaf homogenate) [Garcia 1981]; 0.0022 µmol/min/mg (88000 * g pellet from differential centrifugation of the leaf homogenate) [Garcia 1981]
Localisation in Spinacia oleracea: differential centrifugation of the leaf homogenate shows the 20000 * g pellet to have the highest amount of enzyme of the fractions tested but the highest specific activity is in the 88000 * g pellet. The active fractions contain endoplasmic reticulum, ribosomes and other membrane vesicles [Garcia 1981]
Source tissue in Spinacia oleracea: leaf [Garcia 1981, Garcia 1978]
pH optimum in Spinacia oleracea: 6 (MES-NaOH buffer) [Garcia 1981]
Storage in Spinacia oleracea: -15°C, in a desiccator, several weeks [Garcia 1981]

References:
[Garcia 1981] Garcia, R.E.; Mudd, J.B. 1,2-Diacyl-sn-glycerol: sterol acyl transferase from spinach leaves (Spinacia olerecea L.) (1981), Methods Enzymol., 71, 768-772.
[Garcia 1978] Garcia, R.E.; Mudd, J.B. Metabolism of monoacylglycerol and diacylglycerol by enzyme preparations from spinach leaves (1978), Arch. Biochem. Biophys., 191, 487-493.